huntingtin interacting protein 1
KEGG ortholog K04559
Symbol: HIP1

## Pathways
- Huntington disease (map05016)
- Pathways of neurodegeneration - multiple diseases (map05022)

## Functional classification
- KEGG Orthology (KO) > Brite Hierarchies > Protein families: genetic information processing > Membrane trafficking
- Membrane trafficking > Endocytosis > Clathrin-mediated endocytosis > Others

## Genes in model organisms
- Homo sapiens (human): HIP1
- Mus musculus (house mouse): Hip1
- Drosophila melanogaster (fruit fly): Hip1
- Caenorhabditis elegans (nematode): hipr-1
- Rattus norvegicus (rat): Hip1
- Danio rerio (zebrafish): hip1

## References
- Kalchman MA et al. HIP1, a human homologue of S. cerevisiae Sla2p, interacts with membrane-associated huntingtin in the brain. Nat Genet 16:44-53 (1997) PMID:9140394
